Kinetic measurements of one enzymatic reaction
Homo sapiens: enzyme, XIAP (P98170), APAF1 (O14727), CASP9 (P55211), APAF1 (O14727), CASP9 (P55211), XIAP (P98170). Source: Mathematical modeling identifies inhibitors of apoptosis as mediators of positive feedback and bistability (PMID 16978046).
  forward direction

Reaction: XIAP + Apaf-1-Caspase-9 cleaved complex <-> Apaf-1-Caspase-9 cleaved-XIAP complex (SABIO-RK)